Automatic matches of the figure's words to Homo sapiens gene names (unchecked): AMOT, AJUBA, CDH1

Caption: Cytoskeletal Regulation of the Hippo pathway in Drosophila and Mammals. Schematic diagram shows the core kinase cascade of the Hippo pathway and its interplay with upstream cytoskeletal regulators in Drosophila and mammals. Corresponding colors and shapes are used to indicate homologous components in both systems. When Hippo signaling is off, the nuclear effector Yki/YAP/TAZ can bind to the transcription factor Sd/TEAD to turn on target genes. Upon phosphorylation of Hpo/MST1/2 by upstream stimuli, Wts/LATS1/2 is activated and phosphorylates Yki/YAP/TAZ, which makes the later ones retain in the cytosol or further undergo degradation. The cytoskeletal regulators can also control the nuclear translocation of Yki/YAP/TAZ without their phosphorylation by Wts/LATS1/2. See text for further details. Hpo, Hippo; Sav, Salvador; Wts, Warts; Mats, Mob as a tumor suppressor; Yki, Yorkie; Ex, Expanded; Mer, Merlin; Crb, Crumbs; Sd, Scalloped.
Paper: Hippo Signaling-Mediated Mechanotransduction in Cell Movement and Cancer Metastasis. Yu-Chiuan Chang, et al. Front Mol Biosci. 2019;6:157. PMC7025494, F1
Pathway figure: Cytoskeletal Regulation of the Hippo pathway in Drosophila and Mammals
